Curated chemical-gene interactions, Comparative Toxicogenomics Database (part 2 of 2)
Organism: Rattus norvegicus

- Curcumin inhibits the reaction [the compound results in increased expression of TGFB1 protein] (PMID 17434272)
- Hydrocortisone inhibits the reaction [the compound results in increased expression of TGFB1 mRNA] (PMID 17434272)
- Hydrocortisone inhibits the reaction [the compound results in increased expression of TGFB1 protein] (PMID 17434272)
- Methylprednisolone inhibits the reaction [the compound results in increased expression of TGFB1 mRNA] (PMID 26093215)
- pachymic acid inhibits the reaction [the compound results in increased expression of TGFB1 protein] (PMID 37163307)
- Phytochemicals inhibits the reaction [the compound results in increased expression of TGFB1 mRNA] (PMID 26093215)
- Resveratrol inhibits the reaction [the compound results in increased expression of TGFB1 protein] (PMID 17035056)
- Valsartan inhibits the reaction [the compound results in increased expression of TGFB1 protein] (PMID 16115399)
- 1-hydroxyalantolactone inhibits the reaction [the compound results in increased secretion of TNF protein] (PMID 34758440)
- Berberine inhibits the reaction [the compound results in increased expression of TNF protein] (PMID 23523906)
- [the compound co-treated with Tobacco Smoke Pollution] results in increased expression of TNF protein (PMID 33516805)
- celastrol inhibits the reaction [the compound results in increased expression of TNF protein] (PMID 26768587)
- Methylprednisolone inhibits the reaction [the compound results in increased expression of TNF mRNA] (PMID 26093215)
- Phytochemicals inhibits the reaction [the compound results in increased expression of TNF mRNA] (PMID 26093215)
- Resveratrol inhibits the reaction [the compound results in increased expression of TNF protein] (PMID 17035056)
- Taurine inhibits the reaction [the compound results in increased expression of TNF protein] (PMID 19362168)

Effects on cell and tissue processes:
- Berberine inhibits the reaction [the compound affects 4-hydroxyproline metabolic process], in Lung (PMID 23523906)
- the compound affects 4-hydroxyproline metabolic process, in Lung (PMID 23523906, 37163307)
- [the compound affects 4-hydroxyproline metabolic process] which results in increased abundance of Hydroxyproline, in Lung (PMID 37163307)
- pachymic acid inhibits the reaction [[the compound affects 4-hydroxyproline metabolic process] which results in increased abundance of Hydroxyproline], in Lung (PMID 37163307)
- the compound affects ATP metabolic process, in Lung (PMID 37163307)
- [the compound affects ATP metabolic process] which results in decreased abundance of Adenosine Triphosphate, in Lung (PMID 37163307)
- pachymic acid inhibits the reaction [[the compound affects ATP metabolic process] which results in decreased abundance of Adenosine Triphosphate], in Lung (PMID 37163307)
- Bee Venoms promotes the reaction [the compound results in increased cell death], in Lymphocytes (PMID 24822179)
- the compound results in increased cell death, in Lymphocytes (PMID 24822179)
- the compound results in increased collagen biosynthetic process, in Lung (PMID 26768587)
- celastrol inhibits the reaction [the compound results in increased collagen biosynthetic process], in Lung (PMID 26768587)
- andrographolide inhibits the reaction [the compound results in increased collagen fibril organization], in Lung (PMID 31706003)
- the compound results in increased collagen fibril organization, in Lung (PMID 31706003, 34425168, 37163307)
- [the compound results in increased collagen fibril organization] which results in increased abundance of Hydroxyproline, in Lung (PMID 34425168, 37163307)
- pachymic acid inhibits the reaction [the compound results in increased collagen fibril organization], in Lung (PMID 37163307)
- the compound results in increased detection of oxidative stress, in Lung (PMID 37163307)
- [the compound results in increased detection of oxidative stress] which results in increased abundance of Malondialdehyde, in Lung (PMID 37163307)
- pachymic acid inhibits the reaction [[the compound results in increased detection of oxidative stress] which results in increased abundance of Malondialdehyde], in Lung (PMID 37163307)
- the compound results in increased epithelial to mesenchymal transition, in Lung (PMID 34425168)
- [the compound results in increased epithelial to mesenchymal transition] which results in increased expression of ACTA2 protein, in Alveolar Epithelial Cells (PMID 34425168)
- the compound results in decreased glutathione biosynthetic process, in Lung (PMID 26768587)
- celastrol inhibits the reaction [the compound results in decreased glutathione biosynthetic process], in Lung (PMID 26768587)
- the compound affects glutathione metabolic process, in Lung (PMID 26093215)
- [the compound affects glutathione metabolic process] which results in decreased abundance of Glutathione, in Lung (PMID 26093215)
- Methylprednisolone inhibits the reaction [the compound affects glutathione metabolic process], in Lung (PMID 26093215)
- Methylprednisolone inhibits the reaction [[the compound affects glutathione metabolic process] which results in decreased abundance of Glutathione], in Lung (PMID 26093215)
- Phytochemicals inhibits the reaction [the compound affects glutathione metabolic process], in Lung (PMID 26093215)
- Phytochemicals inhibits the reaction [[the compound affects glutathione metabolic process] which results in decreased abundance of Glutathione], in Lung (PMID 26093215)
- the compound results in decreased glutathione peroxidase activity, in Lung (PMID 26768587)
- celastrol inhibits the reaction [the compound results in decreased glutathione peroxidase activity], in Lung (PMID 26768587)
- the compound results in decreased glutathione transferase activity, in Lung (PMID 26768587)
- celastrol inhibits the reaction [the compound results in decreased glutathione transferase activity], in Lung (PMID 26768587)
- the compound results in increased histamine biosynthetic process, in Lung (PMID 26093215, 26768587)
- celastrol inhibits the reaction [the compound results in increased histamine biosynthetic process], in Lung (PMID 26768587)
- Berberine inhibits the reaction [the compound results in increased histamine secretion involved in inflammatory response], in Lung (PMID 23523906)
- the compound results in increased histamine secretion involved in inflammatory response, in Lung (PMID 23523906)
- the compound results in increased inflammatory response, in Lung (PMID 9586808)
- the compound results in decreased L-ascorbic acid biosynthetic process, in Lung (PMID 26768587)
- celastrol inhibits the reaction [the compound results in decreased L-ascorbic acid biosynthetic process], in Lung (PMID 26768587)
- [the compound co-treated with Tobacco Smoke Pollution] results in increased leukocyte migration involved in inflammatory response, in Lung, Neutrophils (PMID 33516805)
- the compound results in increased lipid catabolic process, in Lung (PMID 26768587)
- celastrol inhibits the reaction [the compound results in increased lipid catabolic process], in Lung (PMID 26768587)
- the compound results in increased lipid oxidation, in Lung (PMID 26093215)
- Methylprednisolone inhibits the reaction [the compound results in increased lipid oxidation], in Lung (PMID 26093215)
- Phytochemicals inhibits the reaction [the compound results in increased lipid oxidation], in Lung (PMID 26093215)
- Berberine inhibits the reaction [the compound results in increased mast cell migration], in Lung (PMID 23523906)
- the compound results in increased mast cell migration, in Lung (PMID 23523906)
- the compound results in increased membrane lipid catabolic process, in Lung (PMID 30106319)
- the compound results in decreased mitochondrial DNA replication, in Lung, Mitochondria (PMID 37163307)
- pachymic acid inhibits the reaction [the compound results in decreased mitochondrial DNA replication], in Lung, Mitochondria (PMID 37163307)
- the compound results in increased negative regulation of multicellular organism growth, in Body Regions (PMID 35112775)
- [the compound co-treated with Tobacco Smoke Pollution] results in increased neutrophil migration, in Lung, Neutrophils (PMID 33516805)
- the compound affects nitric oxide metabolic process, in Pulmonary Alveoli, Macrophages, Cells, Cultured (PMID 9586808)
- [the compound affects nitric oxide metabolic process] which results in increased abundance of Nitrates, in Pulmonary Alveoli, Macrophages, Cells, Cultured (PMID 9586808)
- [the compound affects nitric oxide metabolic process] which results in increased abundance of Nitrites, in Pulmonary Alveoli, Macrophages, Cells, Cultured (PMID 9586808)
- omega-N-Methylarginine inhibits the reaction [[the compound affects nitric oxide metabolic process] which results in increased abundance of Nitrates], in Pulmonary Alveoli, Macrophages, Cells, Cultured (PMID 9586808)
- omega-N-Methylarginine inhibits the reaction [[the compound affects nitric oxide metabolic process] which results in increased abundance of Nitrites], in Pulmonary Alveoli, Macrophages, Cells, Cultured (PMID 9586808)
- Bee Venoms inhibits the reaction [the compound results in increased positive regulation of apoptotic DNA fragmentation], in Lymphocytes (PMID 24822179)
- the compound results in increased positive regulation of apoptotic DNA fragmentation, in Lymphocytes (PMID 24822179)
- the compound results in increased positive regulation of cellular extravasation, in Lung, Leukocytes (PMID 25933445)
- the compound results in increased positive regulation of collagen biosynthetic process, in Lung (PMID 21381050)
- montelukast inhibits the reaction [the compound results in increased positive regulation of collagen biosynthetic process], in Lung (PMID 21381050)
- the compound promotes the reaction [Iron results in increased positive regulation of DNA catabolic process], in Liver, Cell Nucleus (PMID 1764212)
- Dimethyl Sulfoxide inhibits the reaction [the compound promotes the reaction [Iron results in increased positive regulation of DNA catabolic process]], in Liver, Cell Nucleus (PMID 1764212)
- Glutathione promotes the reaction [the compound promotes the reaction [Iron results in increased positive regulation of DNA catabolic process]], in Liver, Cell Nucleus (PMID 1764212)
- [[Iron co-treated with the compound] results in increased abundance of Reactive Oxygen Species] which results in increased positive regulation of DNA catabolic process, in Liver, Cell Nucleus (PMID 1764212)
- [[Iron co-treated with the compound] results in increased positive regulation of reactive oxygen species biosynthetic process] which results in increased positive regulation of DNA catabolic process, in Liver, Cell Nucleus (PMID 1764212)
- Berberine inhibits the reaction [the compound affects positive regulation of inflammatory response], in Lung (PMID 23523906)
- the compound affects positive regulation of inflammatory response, in Lung (PMID 23523906)
- the compound results in increased positive regulation of leukocyte chemotaxis, in Lung (PMID 26093215)
- Methylprednisolone inhibits the reaction [the compound results in increased positive regulation of leukocyte chemotaxis], in Lung (PMID 26093215)
- Phytochemicals inhibits the reaction [the compound results in increased positive regulation of leukocyte chemotaxis], in Lung (PMID 26093215)
- the compound results in increased positive regulation of lymphocyte chemotaxis, in Lung (PMID 35112775)
- the compound results in increased positive regulation of macrophage chemotaxis, in Lung (PMID 35112775)
- the compound results in increased positive regulation of myofibroblast differentiation, in Lung (PMID 21381050)
- montelukast inhibits the reaction [the compound results in increased positive regulation of myofibroblast differentiation], in Lung (PMID 21381050)
- the compound results in increased positive regulation of neutrophil extravasation, in Lung (PMID 35112775)
- Berberine inhibits the reaction [the compound results in increased positive regulation of NF-kappaB transcription factor activity], in Lung (PMID 23523906)
- the compound results in increased positive regulation of NF-kappaB transcription factor activity, in Lung (PMID 23523906)
- Berberine inhibits the reaction [the compound results in increased positive regulation of NIK/NF-kappaB signaling], in Lung (PMID 23523906)
- the compound results in increased positive regulation of NIK/NF-kappaB signaling, in Lung (PMID 23523906)
- the compound results in increased positive regulation of nitric oxide biosynthetic process, in Lung (PMID 26093215)
- Methylprednisolone inhibits the reaction [the compound results in increased positive regulation of nitric oxide biosynthetic process], in Lung (PMID 26093215)
- Phytochemicals inhibits the reaction [the compound results in increased positive regulation of nitric oxide biosynthetic process], in Lung (PMID 26093215)
- the compound results in increased positive regulation of organ growth, in Lung (PMID 35112775)
- the compound results in decreased positive regulation of superoxide dismutase activity, in Lung (PMID 26093215)
- Methylprednisolone inhibits the reaction [the compound results in decreased positive regulation of superoxide dismutase activity], in Lung (PMID 26093215)
- Phytochemicals inhibits the reaction [the compound results in decreased positive regulation of superoxide dismutase activity], in Lung (PMID 26093215)
- Berberine inhibits the reaction [the compound affects positive regulation of transforming growth factor beta1 production], in Lung (PMID 23523906)
- the compound affects positive regulation of transforming growth factor beta1 production, in Lung (PMID 23523906)
- Berberine inhibits the reaction [the compound affects positive regulation of tumor necrosis factor production], in Lung (PMID 23523906)
- the compound affects positive regulation of tumor necrosis factor production, in Lung (PMID 23523906)
- the compound results in increased reactive oxygen species biosynthetic process, in Lung (PMID 26768587)
- celastrol inhibits the reaction [the compound results in increased reactive oxygen species biosynthetic process], in Lung (PMID 26768587)
- the compound affects reactive oxygen species metabolic process, in Lung (PMID 37163307)
- [the compound affects reactive oxygen species metabolic process] which results in increased abundance of Reactive Oxygen Species, in Lung (PMID 37163307)
- pachymic acid inhibits the reaction [[the compound affects reactive oxygen species metabolic process] which results in increased abundance of Reactive Oxygen Species], in Lung (PMID 37163307)
- Berberine inhibits the reaction [the compound affects regulation of collagen metabolic process], in Lung (PMID 23523906)
- the compound affects regulation of collagen metabolic process, in Lung (PMID 23523906)
- Berberine inhibits the reaction [the compound results in increased response to oxidative stress], in Lung (PMID 23523906)
- the compound results in increased response to oxidative stress, in Lung (PMID 23523906)
- Berberine inhibits the reaction [the compound results in increased response to toxic substance], in Lung (PMID 23523906)
- the compound results in increased response to toxic substance, in Lung (PMID 23523906)
- the compound results in increased serotonin biosynthetic process, in Lung (PMID 26093215, 26768587)
- celastrol inhibits the reaction [the compound results in increased serotonin biosynthetic process], in Lung (PMID 26768587)
- Phytochemicals inhibits the reaction [the compound results in increased serotonin biosynthetic process], in Lung (PMID 26093215)
- the compound results in decreased superoxide dismutase activity, in Lung (PMID 26768587, 37163307)
- celastrol inhibits the reaction [the compound results in decreased superoxide dismutase activity], in Lung (PMID 26768587)
- pachymic acid inhibits the reaction [the compound results in decreased superoxide dismutase activity], in Lung (PMID 37163307)
- the compound results in decreased vitamin E biosynthetic process, in Lung (PMID 26768587)
- celastrol inhibits the reaction [the compound results in decreased vitamin E biosynthetic process], in Lung (PMID 26768587)

Compound: Bleomycin (MeSH D001761)
